Vitamin D
Mus musculus, Comparative Toxicogenomics Database, MeSH D014807

Vitamin D deficiency results in decreased expression of mRNA:
- Foxa1, Foxa2, Sftpa1, Sftpb, Sftpc, Sftpd, Ttf1, Vegfa (PMID 32330513)

Vitamin D results in increased expression of protein:
- Akr1c6, Mmp9, Nfe2l2, Vdr (PMID 30698894)

Vitamin D results in increased expression of mRNA:
- Akr1c6, Gclm (PMID 30698894)
- Cyp24a1 (PMID 22892342)

Vitamin D binds to protein:
- Gc (PMID 10052453)

Vitamin D deficiency results in decreased expression of protein:
- Sftpb (PMID 32330513)

Vitamin D analog results in increased activity of promoter:
- Spp1 (PMID 10777672)

Interactions in context:
- Vitamin D inhibits the reaction [Ethanol results in increased expression of ACP5 mRNA] (PMID 22892342)
- Vitamin D inhibits the reaction [Carbon Tetrachloride results in increased expression of ACTA2 mRNA] (PMID 33309619)
- Vitamin D inhibits the reaction [Carbon Tetrachloride results in increased expression of ACTA2 protein] (PMID 33309619)
- [Particulate Matter co-treated with Vitamin D] results in increased expression of AKR1C1 mRNA (PMID 30698894)
- [Particulate Matter co-treated with Vitamin D] results in increased expression of AKR1C1 protein (PMID 30698894)
- [Silicon Dioxide co-treated with Vitamin D] results in increased expression of AKR1C1 mRNA (PMID 30698894)
- [Silicon Dioxide co-treated with Vitamin D] results in increased expression of AKR1C1 protein (PMID 30698894)
- Vitamin D affects the reaction [Ethanol results in decreased expression of BGLAP mRNA] (PMID 22892342)
- Vitamin D inhibits the reaction [Particulate Matter results in increased cleavage of CASP3 protein] (PMID 30698894)
- Vitamin D inhibits the reaction [Silicon Dioxide results in increased cleavage of CASP3 protein] (PMID 30698894)
- Vitamin D inhibits the reaction [Ethanol results in increased expression of CCN2 mRNA] (PMID 19280452)
- Vitamin D inhibits the reaction [Ethanol results in increased expression of CCN2 protein] (PMID 19280452)
- Vitamin D inhibits the reaction [Carbon Tetrachloride results in increased expression of COL1A1 mRNA] (PMID 33309619)
- Vitamin D inhibits the reaction [Ethanol results in increased expression of CTSK mRNA] (PMID 22892342)
- Vitamin D inhibits the reaction [Dust results in increased secretion of CXCL1 protein] (PMID 23281135)
- Vitamin D inhibits the reaction [Dust results in increased secretion of CXCL2 protein] (PMID 23281135)
- Ethanol promotes the reaction [Vitamin D results in increased expression of CYP24A1 mRNA] (PMID 22892342)
- [Ethanol co-treated with Vitamin D] results in decreased expression of CYP27B1 mRNA (PMID 22892342)
- Vitamin D inhibits the reaction [Diethylnitrosamine results in increased expression of CYP2E1 protein] (PMID 36442531)
- Vitamin D inhibits the reaction [Diethylnitrosamine results in decreased expression of CYP3A4 protein] (PMID 36442531)
- Vitamin D inhibits the reaction [Diethylnitrosamine results in increased expression of DPP4 protein] (PMID 36442531)
- Vitamin D inhibits the reaction [Particulate Matter results in increased expression of FN1 protein] (PMID 30698894)
- Vitamin D inhibits the reaction [Silicon Dioxide results in increased expression of FN1 protein] (PMID 30698894)
- LRP2 protein binds to and results in increased uptake of [Vitamin D binds to GC protein] (PMID 10052453)
- [Particulate Matter co-treated with Vitamin D] results in increased expression of GCLM mRNA (PMID 30698894)
- [Silicon Dioxide co-treated with Vitamin D] results in increased expression of GCLM mRNA (PMID 30698894)
- Vitamin D inhibits the reaction [Carbon Tetrachloride results in increased expression of GPT protein] (PMID 33309619)
- Vitamin D inhibits the reaction [Diethylnitrosamine results in increased expression of GPT protein] (PMID 36442531)
- Vitamin D inhibits the reaction [Diethylnitrosamine results in increased expression of GSTP1 protein] (PMID 36442531)
- Vitamin D inhibits the reaction [Carbon Tetrachloride results in increased expression of HRC mRNA] (PMID 33309619)
- Vitamin D inhibits the reaction [Carbon Tetrachloride results in increased expression of HRC protein] (PMID 33309619)
- Vitamin D inhibits the reaction [Diethylnitrosamine results in increased expression of IL6 protein] (PMID 36442531)
- Vitamin D inhibits the reaction [Particulate Matter results in increased expression of IL6 mRNA] (PMID 30698894)
- Vitamin D inhibits the reaction [Silicon Dioxide results in increased expression of IL6 mRNA] (PMID 30698894)
- Vitamin D inhibits the reaction [Particulate Matter results in decreased expression of MMP9 protein] (PMID 30698894)
- Vitamin D inhibits the reaction [Silicon Dioxide results in decreased expression of MMP9 protein] (PMID 30698894)
- [Particulate Matter co-treated with Vitamin D] results in increased expression of NFE2L2 protein (PMID 30698894)
- [Silicon Dioxide co-treated with Vitamin D] results in increased expression of NFE2L2 protein (PMID 30698894)
- Vitamin D inhibits the reaction [Diethylnitrosamine results in increased expression of PCNA protein] (PMID 36442531)
- Vitamin D inhibits the reaction [Dust results in increased activity of PRKCA protein] (PMID 23281135)
- Vitamin D inhibits the reaction [Dust results in increased activity of PRKCE protein] (PMID 23281135)
- Vitamin D inhibits the reaction [Diethylnitrosamine results in increased expression of RELA protein] (PMID 36442531)
- Vitamin D inhibits the reaction [Particulate Matter results in increased phosphorylation of RELA protein] (PMID 30698894)
- Vitamin D inhibits the reaction [Silicon Dioxide results in increased phosphorylation of RELA protein] (PMID 30698894)
- Vitamin D inhibits the reaction [Carbon Tetrachloride results in increased expression of SMAD3 mRNA] (PMID 33309619)
- Vitamin D inhibits the reaction [Carbon Tetrachloride results in increased expression of SMAD3 protein] (PMID 33309619)
- Vitamin D inhibits the reaction [Tamoxifen results in increased expression of SREBF1 mRNA] (PMID 38191086)
- Vitamin D inhibits the reaction [Particulate Matter results in increased expression of TGFB1 protein] (PMID 30698894)
- Vitamin D inhibits the reaction [Silicon Dioxide results in increased expression of TGFB1 protein] (PMID 30698894)
- Vitamin D inhibits the reaction [Tretinoin results in decreased susceptibility to TGFB1 protein] (PMID 21152098)
- Vitamin D inhibits the reaction [Dust results in increased expression of TLR2 mRNA] (PMID 23281135)
- Vitamin D inhibits the reaction [Dust results in increased expression of TLR4 mRNA] (PMID 23281135)
- Vitamin D inhibits the reaction [Diethylnitrosamine results in increased expression of TNF protein] (PMID 36442531)
- Vitamin D inhibits the reaction [Particulate Matter results in increased expression of TNF mRNA] (PMID 30698894)
- Vitamin D inhibits the reaction [Silicon Dioxide results in increased expression of TNF mRNA] (PMID 30698894)
- Vitamin D inhibits the reaction [Ethanol results in increased expression of TNFSF11 mRNA] (PMID 22892342)
- [Particulate Matter co-treated with Vitamin D] results in increased expression of VDR protein (PMID 30698894)
- [Silicon Dioxide co-treated with Vitamin D] results in increased expression of VDR protein (PMID 30698894)

Effects on cell and tissue processes:
- Vitamin D inhibits the reaction [Ethanol results in increased apoptotic process], in Tibia, Bone Marrow (PMID 22892342)
- Vitamin D inhibits the reaction [Particulate Matter results in increased cellular response to DNA damage stimulus], in Lung (PMID 30698894)
- Vitamin D inhibits the reaction [Silicon Dioxide results in increased cellular response to DNA damage stimulus], in Lung (PMID 30698894)
- Vitamin D inhibits the reaction [Carbon Tetrachloride results in increased collagen fibril organization], in Liver (PMID 33309619)
- Vitamin D inhibits the reaction [Diethylnitrosamine results in increased DNA catabolic process, endonucleolytic], in Liver (PMID 36442531)
- [Vitamin D co-treated with Tamoxifen] affects eating behavior (PMID 38191086)
- Vitamin D inhibits the reaction [Particulate Matter results in increased leukocyte migration involved in inflammatory response], in Lung (PMID 30698894)
- Vitamin D inhibits the reaction [Silicon Dioxide results in increased leukocyte migration involved in inflammatory response], in Lung (PMID 30698894)
- Vitamin D inhibits the reaction [Tamoxifen results in increased lipid droplet formation], in Liver (PMID 38191086)
- [Dietary Fats co-treated with Dietary Sucrose co-treated with Sodium, Dietary co-treated with Cellulose deficiency co-treated with Folic Acid deficiency co-treated with Vitamin E deficiency co-treated with Vitamin D deficiency co-treated with Starch deficiency] affects regulation of DNA methylation, in Tail (PMID 27496716)
- [[Dietary Fats co-treated with Dietary Sucrose co-treated with Sodium, Dietary co-treated with Cellulose deficiency co-treated with Folic Acid deficiency co-treated with Vitamin E deficiency co-treated with Vitamin D deficiency co-treated with Starch deficiency] affects regulation of DNA methylation] which results in decreased methylation of ESR1 gene, in Tail (PMID 27496716)
- [[Dietary Fats co-treated with Dietary Sucrose co-treated with Sodium, Dietary co-treated with Cellulose deficiency co-treated with Folic Acid deficiency co-treated with Vitamin E deficiency co-treated with Vitamin D deficiency co-treated with Starch deficiency] affects regulation of DNA methylation] which results in increased methylation of IGF2 gene, in Tail (PMID 27496716)
- Vitamin D inhibits the reaction [[Tamoxifen affects triglyceride metabolic process] which results in increased abundance of Triglycerides], in Liver (PMID 38191086)
- Vitamin D deficiency affects type II pneumocyte differentiation, in Lung (PMID 32330513)
